Set: OXIDATIVE_ETHANOL_DEGRADATION_I
Species: Arabidopsis thaliana
Database: PlantGSEA
Description: oxidative ethanol degradation I
Collection: other

Genes (13):
AAE17 AAE18 AAE7 ACS ADH1 ALDH2B4 AT1G22430 AT1G22440 AT1G32780 AT1G64710 AT4G22110 AT5G24760 AT5G42250
